Organism: Homo sapiens
Type: enzyme
Location: Mitochondrion; Mitochondrion inner membrane
General function: Involved in hydrogen ion transmembrane transporter acti
Specific function: Mitochondrial membrane ATP synthase (F(1)F(0) ATP synthase or Complex V) produces ATP from ADP in the presence of a proton gradient across the membrane which is generated by electron transport complexes of the respiratory chain. F-type ATPases consist of two structural domains, F(1) - containing the extramembraneous catalytic core, and F(0) - containing the membrane proton channel, linked together by a central stalk and a peripheral stalk. During catalysis, ATP synthesis in the catalytic domain of F(1) is coupled via a rotary mechanism of the central stalk subunits to proton translocation. Part of the complex F(0) domain and the peripheric stalk, which acts as a stator to hold the catalytic alpha(3)beta(3) subcomplex and subunit a/ATP6 static relative to the rotary elements
Domains: Mt_ATP-synt_D (PF05873)

## Associated metabolites
Adenosine triphosphate; ADP; Phosphate; Water

## Gene Ontology
Component: mitochondrial proton-transporting atp synthase complex, coupling factor f(o); membrane part; mitochondrial membrane part; cell part
Function: transmembrane transporter activity; substrate-specific transmembrane transporter activity; ion transmembrane transporter activity; cation transmembrane transporter activity; inorganic cation transmembrane transporter activity; monovalent inorganic cation transmembrane transporter activity; hydrogen ion transmembrane transporter activity; transporter activity
Process: nucleobase, nucleoside, nucleotide and nucleic acid metabolic process; metabolic process; nitrogen compound metabolic process; cellular nitrogen compound metabolic process; atp synthesis coupled proton transport; atp biosynthetic process; nucleotide metabolic process; nucleoside phosphate metabolic process; nucleobase, nucleoside and nucleotide metabolic process; purine nucleotide metabolic process; purine nucleotide biosynthetic process; purine nucleoside triphosphate biosynthetic process; purine ribonucleoside triphosphate biosynthetic process

## References
PMID 14702039, PMID 15489334, PMID 19608861, PMID 11042152

Protein: ATP synthase subunit d, mitochondrial (gene ATP5H, UniProt O75947, HMDBP01506, locus 17q25); also called ATPase subunit d